Participants:
- octanoyl-CoA [octanoyl-CoA(4−)]: CHEBI:57386; formula C29H46N7O17P3S, charge -4; SMILES CCCCCCCC(=O)SCCNC(=O)CCNC(=O)[C@H](O)C(C)(C)COP(=O)([O-])OP(=O)([O-])OC[C@H]1O[C@@H](n2cnc3c(N)ncnc32)[C@H](O)[C@@H]1OP(=O)([O-])[O-]
- O2 [dioxygen]: CHEBI:15379; formula O2, charge 0; SMILES O=O
- (2E)-octenoyl-CoA [trans-oct-2-enoyl-CoA(4−)]: CHEBI:62242; formula C29H44N7O17P3S, charge -4; SMILES CCCCC/C=C/C(=O)SCCNC(=O)CCNC(=O)[C@H](O)C(C)(C)COP(=O)([O-])OP(=O)([O-])OC[C@H]1O[C@@H](n2cnc3c(N)ncnc32)[C@H](O)[C@@H]1OP(=O)([O-])[O-]
- H2O2 [hydrogen peroxide]: CHEBI:16240; formula H2O2, charge 0; SMILES OO
Reaction SMILES (left to right): CCCCCCCC(=O)SCCNC(=O)CCNC(=O)[C@H](O)C(C)(C)COP(=O)([O-])OP(=O)([O-])OC[C@H]1O[C@@H](N2C=NC3=C2N=CN=C3N)[C@H](O)[C@@H]1OP(=O)([O-])[O-].O=O>>CCCCC/C=C/C(=O)SCCNC(=O)CCNC(=O)[C@H](O)C(C)(C)COP(=O)([O-])OP(=O)([O-])OC[C@H]1O[C@@H](N2C=NC3=C2N=CN=C3N)[C@H](O)[C@@H]1OP(=O)([O-])[O-].[H]OO[H]
Status: approved, chemically balanced.

Enzymes curated in Swiss-Prot (7 proteins, 7 organisms):
- Homo sapiens (Human): ACOX1, Peroxisomal acyl-coenzyme A oxidase 1 (Q15067; physiological direction left-to-right; experimental; PMID:17458872, PMID:17603022)
- Rattus norvegicus (Rat): Acox1, Peroxisomal acyl-coenzyme A oxidase 1 (P07872; physiological direction left-to-right; experimental; PMID:7503725)
- Bos taurus (Bovine): ACOX1, Peroxisomal acyl-coenzyme A oxidase 1 (Q3SZP5; physiological direction left-to-right; by similarity)
- Cavia porcellus (Guinea pig): ACOX1, Peroxisomal acyl-coenzyme A oxidase 1 (Q9Z1N0; physiological direction left-to-right; by similarity)
- Mus musculus (Mouse): Acox1, Peroxisomal acyl-coenzyme A oxidase 1 (Q9R0H0; physiological direction left-to-right; by similarity)
- Phascolarctos cinereus (Koala): ACOX1, Peroxisomal acyl-coenzyme A oxidase 1 (Q8HYL8; physiological direction left-to-right; by similarity)
- Pongo abelii (Sumatran orangutan) (Pongo pygmaeus abelii): ACOX1, Peroxisomal acyl-coenzyme A oxidase 1 (Q5RC19; physiological direction left-to-right; by similarity)

Literature: PMID:17603022

These participants make up RHEA:40175: octanoyl-CoA + O2 = (2E)-octenoyl-CoA + H2O2
Gene Ontology function: GO:0120523 medium-chain fatty acyl-CoA oxidase activity
Cross-references: MetaCyc RXN-12669
Specific form of: a medium-chain 2,3-saturated fatty acyl-CoA + O2 = a medium-chain (2E)-enoyl-CoA + H2O2 (RHEA:78855)
